Automatic matches of the figure's words to Homo sapiens gene names (unchecked): IL1A, IL1B, TNF, IL6, PRDX2, MAPK8, MAPK9, MAPK10, EPHB2, MAPK1, MAPK3, CRK, MAPK14, AIMP2, GRAP2, AHSA1, POLDIP2, MAPK11, MAPK12, MAPK13, RUNX2, NFKB1, IL4, IL10

Caption: TSA, PXD, and MGCD restore osteoimmune homeostasis by modulating inflammation and promoting bone regeneration. A schematic illustration summarizing the dual therapeutic effects of HDAC inhibitors—TSA, PXD, and MGCD—on the inflammatory bone microenvironment. In the inflammatory state, pro-inflammatory M1 macrophages predominate, producing high levels of IL-1β, TNF-α, and IL-6. These cytokines amplify local inflammation, disrupt bone homeostasis, and promote bone resorption. Treatment with TSA, PXD, or MGCD induces a shift toward anti-inflammatory M2 macrophages, contributing to the resolution of inflammation and the establishment of a pro-regenerative microenvironment by suppressing NF-κB, p38, and JNK signaling pathways while selectively enhancing the ERK pathway. These coordinated effects offer a potential therapeutic strategy for inflammatory bone diseases
Paper: HDAC inhibitors restore osteoimmune balance and bone regeneration via selective MAPK modulation in inflammatory bone disease. Hyewon Kim, et al. Stem Cell Res Ther. 2025;16(NA). PMC12577096, F7
Pathway figure: TSA, PXD, and MGCD restore osteoimmune homeostasis by modulating inflammation and promoting bone regeneration
